A compound

Properties
Formula: C15H22O4
Exact mass: 266.1518
Mol weight: 266.33

Name of this compound: Zinniol
KEGG compound C10840

Cross-references
CAS: 17811-28-8
PubChem: 13023
KNApSAcK: C00002684
NIKKAJI: J131.842J
